Relations of Homo sapiens GAGE12B in Comparative Toxicogenomics Database, through Pathway Commons

GAGE12B is affected by Resveratrol [PMID 23557933]; cadmium atom [PMID 24376830].